Regulon: SCO2753 regulon
Organism: Streptomyces scabiei 87.22
Source: RegPrecise 3
Regulator type: Transcription factor
Regulation mode: repressor
Size: 4 genes in 2 operons
Method: comparative genomics reconstruction; positions are relative to the first gene's start codon
Biological process: Sugar utilization
Effector: New effector
Regulator family: LacI
Regulator locus tag: SCAB_58371
Regulog: SCO2753 - Streptomycetaceae

Regulated operons:
Operon SCO2753
  Site: CACAGCAAGCGCTTTCTATC at -163 (score 6.6)
  SCO2753 (SCAB_58371): Sugar utilization transctriptional regulator, LacI family
Operon SCO2752-SCO2751-SCO2750
  Site: GATAGAAAGCGCTTGCTGTG at -98 (score 6.6)
  SCO2752 (SCAB_58381): Predicted glucose-fructose oxidoreductase
  SCO2751 (SCAB_58391): Conserved hypothetical protein, potentially related to sugar utilization
  SCO2750 (SCAB_58401): Predicted sugar phosphate isomerases/epimerase
